EC 1.10.3.16: dihydrophenazinedicarboxylate synthase

Class: Oxidoreductases (EC 1.-.-.-) > Acting on diphenols and related substances as donors (EC 1.10.-.-) > With oxygen as acceptor (EC 1.10.3.-)
Reaction catalysed:
- (1R,6R)-1,4,5,5a,6,9-hexahydrophenazine-1,6-dicarboxylate + O2 = (1R,10aS)-1,4,10,10a-tetrahydrophenazine-1,6-dicarboxylate + H2O2
- (1R,10aS)-1,4,10,10a-tetrahydrophenazine-1,6-dicarboxylate + O2 = (5aS)-5,5a-dihydrophenazine-1,6-dicarboxylate + H2O2
- (1R,10aS)-1,4,10,10a-tetrahydrophenazine-1-carboxylate + O2 = (10aS)-10,10a-dihydrophenazine-1-carboxylate + H2O2
- (1R)-1,4,5,10-tetrahydrophenazine-1-carboxylate + O2 = (10aS)-10,10a-dihydrophenazine-1-carboxylate + H2O2
Rhea reactions: (1R,6R)-1,4,5,5a,6,9-hexahydrophenazine-1,6-dicarboxylate + O2 = (1R,10aS)-1,4,10,10a-tetrahydrophenazine-1,6-dicarboxylate + H2O2 (RHEA:49888); (1R,10aS)-1,4,10,10a-tetrahydrophenazine-1,6-dicarboxylate + O2 = (5aS)-5,5a-dihydrophenazine-1,6-dicarboxylate + H2O2 (RHEA:49892); (1R,10aS)-1,4,10,10a-tetrahydrophenazine-1-carboxylate + O2 = (10aS)-10,10a-dihydrophenazine-1-carboxylate + H2O2 (RHEA:49940); (1R)-1,4,5,10-tetrahydrophenazine-1-carboxylate + O2 = (10aS)-10,10a-dihydrophenazine-1-carboxylate + H2O2 (RHEA:49948)
Comments:
- The enzyme, isolated from the bacteria Pseudomonas fluorescens 2-79 and Burkholderia lata 383, is involved in biosynthesis of the reduced forms of phenazine, phenazine-1-carboxylate, and phenazine-1,6-dicarboxylate, where it catalyzes multiple reactions.
Cofactors recorded on its proteins: FMN (3)
Pathways recorded on its proteins:
- Antibiotic biosynthesis; phenazine biosynthesis (3)

Swiss-Prot proteins (3 in 3 organisms):
- Burkholderia lata (strain ATCC 17760 / DSM 23089 / LMG 22485 / NCIMB 9086 / R18194 / 383): phzG (Q396C5)
- Pseudomonas chlororaphis (Pseudomonas aureofaciens): phzD (Q51521)
- Pseudomonas fluorescens: phzG (Q51793)
